Curated chemical-gene interactions, Comparative Toxicogenomics Database
Organism: Gasterosteus aculeatus

The compound results in increased activity of protein:
- ESR1 (PMID 24689804)

Compound: nonylphenol (MeSH C025256)
